Processing of G4 DNA by Dna2
Organism: Saccharomyces cerevisiae S288C
Type: Gene Ontology causal activity model

Activities:
1. telomeric G-quadruplex DNA binding, enabled by DNA2 [PMID 18593712]
   part of: obsolete G-quadruplex DNA unwinding [PMID 18593712]

Gene products: DNA2